Pathway figure: Construction of PPI networks
Paper: Transcriptional analysis of human peripheral blood mononuclear cells stimulated by Mycobacterium tuberculosis antigen. Jing Wei, et al. Front Cell Infect Microbiol. 2023;13(1):1255905. PMC10561294, F7
Automatic matches of the figure's words to Homo sapiens gene names (unchecked): MMP3, CCL20, CXCL3, BCL2A1, CSF3, CXCL2, TNF

Caption: Construction of PPI networks. (A) The PPI network of the IL-17 signaling pathway. (B) The PPI network of the JAK-STAT signaling pathway. (C) The PPI network of the TNF signaling pathway. (D) The PPI network of cytokine-cytokine receptor interactions. (E) The PPI network of the NF-kappa B signaling pathway.
